PHYHIP, phytanoyl-CoA 2-hydroxylase interacting protein (Homo sapiens)
============================================================

Lipid-related gene in the LIPID MAPS Proteome Database (LMP003740). Gene ID 9796. UniProt Q92561.

Synonyms: DYRK1AP3; PAHX-AP; PAHXAP1
Alternate names: phytanoyl-CoA hydroxylase-interacting protein; PAHX-AP1; DYRK1A interacting protein 3; phytanoyl-CoA hydroxylase interacting protein; phytanoyl-CoA hydroxylase-associated protein 1; phytanoyl-CoA alpha-hydroxylase associated protein
Map Location: 8p21.3
Function: Its interaction with PHYH suggests a role in the development of the central system.
Similarity: Belongs to the PHYHIP family.
Similarity: Belongs to the PHYHIP family. {ECO:0000305}.
Similarity: Contains 1 fibronectin type-III domain.
Similarity: Contains 1 fibronectin type-III domain. {ECO:0000255 PROSITE-ProRule:PRU00316}.
Subunit: Interacts with PHYH and BAI1.
Subunit: Interacts with PHYH and BAI1. {ECO:0000269 PubMed:10686344}.
Tissue Specificity: Highly expressed in the brain.
Tissue Specificity: Highly expressed in the brain. {ECO:0000269 PubMed:10686344}.
Domains: Fibronectin type III; Immunoglobulin-like fold